Regulon: MOCO_RNA_motif regulon
Species: Teredinibacter turnerae T7901
Database: RegPrecise 3
Biological process: Molybdopterin biosynthesis; Molybdenum homeostasis
Effector: Molybdenum
Regulator family: RF01055
Regulog: MOCO_RNA_motif - Oceanospirillales/Alteromonadales
Regulator type: RNA regulatory element
Size: 2 genes in 1 operons
Method: comparative genomics reconstruction; positions are relative to the first gene's start codon

Regulated operons:
- moaA-moaB. Element: AACTTTAATTTCGCC... at -127 (score 65.6). Genes: moaA (TERTU_3185): Molybdenum cofactor biosynthesis protein MoaA; moaB (TERTU_3186): Molybdenum cofactor biosynthesis protein MoaB.
